Reaction: D-galactose (MNXM1108176) + Monogalactosyldiacylglycerol (1-(9Z,12Z,15Z)-octadecatrienoyl,2-(4Z,7Z,10Z,13Z)-hexadecatetraenoyl, 18:3(9Z,12Z,15Z)/16:4(4Z,7Z,10Z,13Z)) (MNXM146295) = Digalactosyldiacylglycerol (1-(9Z,12Z,15Z)-octadecatrienoyl,2-(4Z,7Z,10Z,13Z)-hexadecatetraenoyl, 18:3(9Z,12Z,15Z)/16:4(4Z,7Z,10Z,13Z)) (MNXM146385) + H2O (WATER)
Not balanced or not checked.
Compounds:
- D-galactose (MNXM1108176; chebi:4139), C6H12O6, charge 0, SMILES OC[C@H]1OC(O)[C@H](O)[C@@H](O)[C@H]1O
- Monogalactosyldiacylglycerol (1-(9Z,12Z,15Z)-octadecatrienoyl,2-(4Z,7Z,10Z,13Z)-hexadecatetraenoyl, 18:3(9Z,12Z,15Z)/16:4(4Z,7Z,10Z,13Z)) (MNXM146295; biggM:mgdg1839Z12Z15Z1644Z7Z10Z13Z)
- Digalactosyldiacylglycerol (1-(9Z,12Z,15Z)-octadecatrienoyl,2-(4Z,7Z,10Z,13Z)-hexadecatetraenoyl, 18:3(9Z,12Z,15Z)/16:4(4Z,7Z,10Z,13Z)) (MNXM146385; biggM:dgdg1839Z12Z15Z1644Z7Z10Z13Z)
- H2O (WATER; mnx:WATER), H2O, charge 0, SMILES [H]O[H]

The same reaction in each source database:
- ModelSEED: H2O + Digalactosyldiacylglycerol (1-(9Z,12Z,15Z)-octadecatrienoyl,2-(4Z,7Z,10Z,13Z)-hexadecatetraenoyl, 18:3(9Z,12Z,15Z)/16:4(4Z,7Z,10Z,13Z)) = Galactose + Monogalactosyldiacylglycerol (1-(9Z,12Z,15Z)-octadecatrienoyl,2-(4Z,7Z,10Z,13Z)-hexadecatetraenoyl, 18:3(9Z,12Z,15Z)/16:4(4Z,7Z,10Z,13Z))

Names: digalactosyl-diacylglycerol galactohydrolase (18:3(9Z,12Z,15Z)/16:4(4Z,7Z,10Z,13Z)); R_DGDGGH1839Z12Z15Z1644Z7Z10Z13Z

Source identifiers: ModelSEED rxn34913
MetaNetX MNXR180767
